Menaquinone biosynthesis in Mycolicibacterium smegmatis (strain ATCC 700084 / mc(2)155) (Mycobacterium smegmatis)

Class: Quinol/quinone metabolism

Member: 1,4-dihydroxy-2-naphthoyl-CoA synthase, gene menB (MSMEG_1075), UniProt A0QRD3, EC 4.1.3.36
  2-succinylbenzoyl-CoA + H(+) = 1,4-dihydroxy-2-naphthoyl-CoA + H2O [RHEA:26562] PMID:20643650
  Evidence for the pathway: by sequence model
Member: o-succinylbenzoate synthase, gene menC (MSMEG_1103), UniProt A0QRG0, EC 4.2.1.113
  (1R,6R)-6-hydroxy-2-succinyl-cyclohexa-2,4-diene-1-carboxylate = 2-succinylbenzoate + H2O [RHEA:10196]
  Cofactors: a divalent metal cation
  Evidence for the pathway: by sequence model
Member: 2-succinyl-5-enolpyruvyl-6-hydroxy-3-cyclohexene-1-carboxylate synthase, gene menD (MSMEG_1109), UniProt A0QRG5, EC 2.2.1.9
  isochorismate + 2-oxoglutarate + H(+) = 5-enolpyruvoyl-6-hydroxy-2-succinyl-cyclohex-3-ene-1-carboxylate + CO2 [RHEA:25593]
  Cofactors: Mg(2+), Mn(2+), thiamine diphosphate
  Function: Catalyzes the thiamine diphosphate-dependent decarboxylation of 2-oxoglutarate and the subsequent addition of the resulting succinic semialdehyde-thiamine pyrophosphate anion to isochorismate to yield 2-succinyl-5-enolpyruvyl-6-hydroxy-3-cyclohexene-1-carboxylate (SEPHCHC).
  Evidence for the pathway: by sequence model
Member: Menaquinone reductase, gene menJ (MSMEG_1132), UniProt A0QRI8, EC 1.3.99.38
  menaquinone-9 + AH2 = beta-dihydromenaquinone-9 + A [RHEA:51924] PMID:26436137
  Cofactors: FAD
  Function: Catalyzes the reduction of a single double bond in the isoprenoid tail of menaquinone (MK-9) in M.smegmatis, likely the beta-isoprene unit, forming the predominant form of menaquinone found in mycobacteria, MK-9(II-H2).
  Evidence for the pathway: experimental (PMID:26436137)

Sub-pathway: menaquinol from 1,4-dihydroxy-2-naphthoate
Step 2 of 2: Demethylmenaquinone methyltransferase, gene menG (MSMEG_1115), UniProt A0QRH1, EC 2.1.1.163
  a 2-demethylmenaquinol + S-adenosyl-L-methionine = a menaquinol + S-adenosyl-L-homocysteine + H(+) [RHEA:42640]
  Function: Methyltransferase required for the conversion of demethylmenaquinol (DMKH2) to menaquinol (MKH2).
  Evidence for the pathway: by sequence model
